EPG5 (ectopic P-granules autophagy protein 5 homolog (C. elegans))
Signalling relations curated in SPIKE. Organism: Homo sapiens.

- Interacts with: ATF7IP (Y2H) [PMID 15231748]